Relations of Homo sapiens DRG1 in Comparative Toxicogenomics Database, through Pathway Commons
Pathway Commons computed the links between genes from records about chemicals. Many just mean that two genes share a chemical or a treatment in the cited papers.

DRG1 has its expression controlled by FGF2 [PMID 37664457].
DRG1 has its state changed by AQP7 [PMID 11972053, 32406909]; AQP9 [PMID 11972053, 19341753, 32406909]; AS3MT [PMID 28537708, 32406909]; CTSL [PMID 23968587, 32406909]; GSTO1 [PMID 16930657, 32406909]; OGA; PNP [PMID 12928150, 19248796, 32406909]; SLCO1B1 [PMID 16479312, 32406909].
DRG1 is affected by 2,2',4,4'-Tetrabromodiphenyl ether [PMID 31675489]; 2,4-dibromophenyl 2,4,6-tribromophenyl ether [PMID 31675489]; 3,3',5,5'-tetrabromobisphenol A [PMID 31675489]; N(alpha)-methyl-L-tryptophan [PMID 31054353]; arsenite(3-) [PMID 32406909]; bisphenol A [PMID 37567409]; bisphenol F [PMID 34186270]; cisplatin [PMID 27392435]; copper(II) sulfate [PMID 19549813]; dicrotophos [PMID 28302478]; enzyme inhibitor [PMID 23301498]; irinotecan [PMID 15897249]; ivermectin [PMID 32959892]; ozone [PMID 35430440]; perfluorooctanoic acid [PMID 26879310]; ribonucleotide; selenomethylselenocysteine [PMID 15897249]; sodium arsenite [PMID 30528433]; temozolomide [PMID 31758290].
DRG1 is in a complex with G3BP1.